SSU processome
Organism: Homo sapiens
Source: HGNC, mainclass

Members (42):
ABT1, BMS1, BYSL, DCAF13, DDX10, DDX18, DDX47, DDX49, DDX52, DHX15, DHX37, DHX8, EIF4A3, EMG1, ESF1, FCF1, GPATCH2, KRR1, LTV1, NAT10, NCL, NGDN, NOC4L, NOM1, NOP14, NOP9, PDCD11, PINX1, RACK1, RBM19, RCL1, RSL1D1, SETX, UTP11, UTP14A, UTP14C, UTP20, UTP23, UTP25, UTP3, WASHC1, WDR46